Type: protein family
Organism: Homo sapiens

Targets:
- [this protein family] up-regulates the activity of CTNNB1 by binding. PMID 21255999

Regulator: Cadherins
Identifier: SIGNOR-PF71
Members: CDH16, CDH1, CDH2, CDH3, CDH5, CDH4, CDH6, CDH8, CDH11, CDH12, CDH13, CDH15, CDH17, CDH18, CDH24, CDH19, CDH23, CDH20, CDH22, CDH9, CDH7, CDH10